alpha-1,6-mannosyltransferase
KEGG ortholog K03847
Symbol: ALG12
EC: 2.4.1.260

[Reactions catalysed]
Dolichyl phosphate D-mannose + G10596 <=> Dolichyl phosphate + G10597 (R06260)

[Pathways]
N-Glycan biosynthesis (map00510)
Various types of N-glycan biosynthesis (map00513)
Metabolic pathways (map01100)

[Modules]
N-glycan precursor biosynthesis (M00055)

[Diseases]
Congenital disorders of glycosylation type I (H00118)

[Functional classification]
KEGG Orthology (KO) > Brite Hierarchies > Protein families: metabolism > Glycosyltransferases
Enzymes > 2. Transferases > 2.4  Glycosyltransferases > 2.4.1  Hexosyltransferases > 2.4.1.260  dolichyl-P-Man:Man7GlcNAc2-PP-dolichol alpha-1,6-mannosyltransferase
Glycosyltransferases > N-Glycan biosynthesis > Dol-linked oligosaccharide
Glycosyltransferase reactions [br08203.html] > Mannosyltransferase reactions

[Genes in model organisms]
Homo sapiens (human): ALG12
Mus musculus (house mouse): Alg12
Drosophila melanogaster (fruit fly): Alg12
Caenorhabditis elegans (nematode): algn-12
Saccharomyces cerevisiae (budding yeast): ALG12
Arabidopsis thaliana (thale cress): ALG12
Rattus norvegicus (rat): Alg12
Danio rerio (zebrafish): alg12
Schizosaccharomyces pombe (fission yeast): alg12
Oryza sativa japonica (Japanese rice): 4336560

[Cross-references]
GO: 0000009
CAZy: GT22

[References]
Burda P et al. Ordered assembly of the asymmetrically branched lipid-linked oligosaccharide in the endoplasmic reticulum is ensured by the substrate specificity of the individual glycosyltransferases. Glycobiology 9:617-25 (1999) doi:10.1093/glycob/9.6.617
